# APOC2
Organism: Homo sapiens
Protein name: Apolipoprotein C-II

Receptors in cell-cell communication lists:
LDLR (Low-density lipoprotein receptor): listed by CellTalkDB, LIANA consensus, LRdb, NicheNet v2, OmniPath ligrecextra; PMID 32196115
LRP1 (Prolow-density lipoprotein receptor-related protein 1): listed by CellTalkDB, LIANA consensus, LRdb, NicheNet v2, OmniPath ligrecextra; PMID 32196115
LRP2 (Low-density lipoprotein receptor-related protein 2): listed by CellTalkDB, LIANA consensus, LRdb, NicheNet v2, OmniPath ligrecextra; PMID 32196115
LPL (Lipoprotein lipase): listed by NicheNet v2